SNAP25-AS1 (Homo sapiens): relations recorded in Comparative Toxicogenomics Database

SNAP25-AS1 is affected by Aflatoxin B2 alpha [PMID 30157460]; BKM120 [PMID 36139627]; N,N-diethyl-m-toluamide [PMID 28991164]; bisphenol A [PMID 31601247]; fipronil [PMID 28991164]; sotorasib [PMID 36139627]; trametinib [PMID 36139627].